CCT5 (chaperonin containing TCP1, subunit 5 (epsilon))
Signalling relations curated in SPIKE. Organism: Homo sapiens.

Upstream: MYC activates (+) CCT5 by transcription regulation. MYC putative target genes [Zeller 2006, PMID 17093053]
Interacts with: ELP1 (IP) [PMID 16169070]; HDAC3 (IP) [PMID 16189514]; XRN1 (Y2H) [PMID 15231747]; MPRIP [PMID 14743216]; TBC1D17 (IP) [PMID 16169070]; TP53 (IP) [PMID 16169070, 16713569]; MAP3K3 (Y2H) [PMID 14743216, 17145710]; MAP3K1 (Y2H) [PMID 14743216, 17145710]; TBK1 (Y2H) [PMID 14743216, 17145710]; PIK3R4 (Y2H) [PMID 16169070]; ACTA2 (IP) [PMID 16189514]; ZNRD2 (IP) [PMID 16189514]; ACTA1 (IP) [PMID 16189514]; TBCB (IP) [PMID 16713569]; H2AX (IP) [PMID 20000738]; IKBKE (Y2H) [PMID 14743216, 17145710]; RIPK3 (Y2H) [PMID 14743216, 17145710]; IMMT (IP) [PMID 16169070, 16713569]